# PTPRO
Organism: Homo sapiens
Modification: phosphorylation
Protein name: Receptor-type tyrosine-protein phosphatase O

Substrates and sites (the sources may list a subunit or partner of the modifying enzyme):
EPHA4: Tyr602 [KEA; PMID 11136979]